Category: CERS class homeoboxes
Organism: Homo sapiens
Source: HGNC, mainclass

Members (5):
CERS2, CERS3, CERS4, CERS5, CERS6